methylbutenol biosynthesis (MetaCyc pathway; reactions matched in BKMS-react)

- prenyl-diphosphatase (EC 3.1.7.1); (-)-endo-fenchol synthase (EC 4.2.3.10); no enzyme assigned: prenyl diphosphate + H2O = prenol + diphosphate
   note: general reaction (see R08697); natural substrates
   ids: KEGG R03541; MetaCyc PRENYL-PYROPHOSPHATASE-RXN,RXN-12646; BRENDA BR11756
Gene names in square brackets are Swiss-Prot proteins with that EC number.